Pathway figure: Carotenoid biosynthetic pathway and transcript levels during avocado mesocarp and seed developmental stages
Paper: Transcriptome Profiling Provides Insight into the Genes in Carotenoid Biosynthesis during the Mesocarp and Seed Developmental Stages of Avocado (Persea americana). Yu Ge, et al. Int J Mol Sci. 2019 Sep;20(17):4117. PMC6747375, F4
Candidate Homo sapiens genes, from OCR of the figure and alias matching: CISH

Caption: Carotenoid biosynthetic pathway and transcript levels during avocado mesocarp and seed developmental stages. FPKM: fragments per kilobase of transcript sequence per million base pairs sequenced; gene expression levels at 75, 110, 145, 180, and 215 days after full bloom (DAFB) are indicated with colored bars; the top and bottom barfor eachunigene demonstrates avocado mosocarp and seed, respectively; PSY: 15-cis-phytoene synthase; PDS: phytoene desaturase; Z-ISO: 15-cis-ζ-carotene isomerase; ZDS: ζ-carotene desaturase; CRTISO: carotenoid isomerase; LCY-E: lycopene ε-cyclase; LCY-B: lycopene β-cyclase; CYP97A: P450 β-ring carotene hydroxylase; CYP97C: P450 ε-ring carotene hydroxylase; ZEP: zeaxanthin epoxidase; NSY: neoxanthin synthase.
